Possible Homo sapiens genes, matched automatically to the figure's text: BAX, BID, HTRA2, ENDOG

Caption: Mitochondrial apoptosis in ischemic stroke.In cases of IS, oxidative stress and elevated intracellular Ca²⁺ levels disrupt the functions of Bcl-2 and Bcl-XL, which normally provide anti-apoptotic effects. The activation of Bid initiates the activation and oligomerization of Bax and Bak, leading to increased permeability of the mitochondrial outer membrane and the release of various pro-apoptotic factors. These factors subsequently trigger the cell apoptosis signaling pathway, resulting in significant neuronal death and exacerbating brain damage. Red arrow indicates promotion; red T-shaped arrow represents inhibition; dashed arrows denote intercellular signal transduction; purple upward arrows signify upregulation; purple downward arrow represents downregulation. AIF: Apoptosis inducing factor; ATP: adenosine triphosphate; Bak: Bcl-2 antagonist/killer; Bax: bcl-2-associated X protein; Bcl-2: B-cell lymphoma 2; Bcl-XL: B-cell lymphoma-extra large; Bid: BH3 interacting-domain death agonist; Ca2+: calcium ion; dATP: deoxyadenosine triphosphate; HtrA2: serine protease HtrA2; IAPs: inhibitor of apoptosis protein; IS: ischemic stroke; ROS: reactive oxygen species
Paper: Modulation of mitochondrial dysfunction: Mechanisms and strategies for the use of natural products to treat stroke. Na Qin, et al. Neural Regen Res. 2026 Jun;21(6). PMC13211836, F5
Pathway figure: Mitochondrial apoptosis in ischemic stroke
